Role of PTPA in the Destruction of Periodontal Connective Tissues
Role of PTPα in the Destruction of Periodontal Connective Tissues. Dhaarmini Rajshankar, et al. PLoS One. 2013;8(8):e70659. PMC3734242, Figure 8

Two of the prominent inflammatory cytokines, IL-1β and TNF-α, signal through MAP kinase (ERK/JNK/p38) activation leading to MMP-3 release via different pathways. Among other focal adhesion proteins, PTPα is required for IL-1β signaling to ERK. Abbreviations used are: IL-1β: interleukin-1β; IL-1R1: interleukin-1 receptor-1; IL-1RAcP: interleukin-1 receptor associated protein; TNF-α: tumor necrosis factor-α; TNF-αR: tumor necrosis factor-α receptor; FAK: focal adhesion kinase; IP3R: inositol 1,4,5-trisphosphate receptor; ERK: extracellular signal-regulated kinase; JNK: c-Jun N-terminal kinase; AP-1: activating protein-1; MMP-3: matrix metalloproteinase-3.

Text mining of the figure suggests these Homo sapiens genes: IL1B, SRC, MYD88, TRADD, PTPA, TRAF6, TRAF2
